Text mining of the figure suggests these Homo sapiens genes: TG

Caption: Summary of major fluxes during defatting of steatotic HepG2s. Values shown are representative fluxes (reaction number is shown) for each major pathway from estimated by MFA during defatting under normoxic conditions with basal medium (DMEM), medium supplemented with defatting agents, and under hyperoxic conditions with medium supplemented with defatting agents.
Paper: Metabolic Flux Distribution during Defatting of Steatotic Human Hepatoma (HepG2) Cells. Gabriel Yarmush, et al. Metabolites. 2016 Mar;6(1):1. PMC4812330, F4
Pathway figure: Summary of major fluxes during defatting of steatotic HepG2s
